Creatinine
Danio rerio, Comparative Toxicogenomics Database, MeSH D003404

Effects on cell and tissue processes:
- [bisphenol A affects amino acid metabolic process] which affects the abundance of Creatinine, in Tissues (PMID 36152365)
